Drug: Flumizole (USAN/INN)
KEGG drug D04211

Properties
Formula: C18H15F3N2O2
Exact mass: 348.1086
Mol weight: 348.32

Efficacy
Anti-inflammatory

Cross-references
CAS: 36740-73-5
PubChem: 47206157
LigandBox: D04211
NIKKAJI: J19.861G
